Pathway figure: Evidence Supporting Metformin’s Role in Metabolism, Cancer, and Aging
Paper: Revisiting potential role of metformin in the circRNA-miRNA-mRNA axis: translational medicine perspectives in gastrointestinal cancer. Juan A. Godoy, et al. Discov Oncol. 2026 Dec;17(NA). PMC13172205, F1

Caption: Evidence Supporting Metformin’s Role in Metabolism, Cancer, and Aging. Schematic overview illustrating the pleiotropic actions of metformin in metabolic regulation, oncogenic signaling, and aging-related processes. Central metformin activity integrates epidemiological evidence from cancer prevention and clinical trials with the systemic metabolic effects associated with obesity, hyperinsulinemia, and metabolic syndrome, including the modulation of lipolysis, thermogenesis, and gut microbiota homeostasis. At the cellular level, metformin exerts direct effects through AMPK-dependent pathways (inhibition of mTORC1 via TSC2) and AMPK-independent mechanisms (suppression of mTOR, reduction of reactive oxygen species, and induction of autophagy and apoptosis). Indirect effects include the inhibition of hepatic gluconeogenesis, improved insulin sensitivity, reduced circulating glucose levels, and modulation of immune responses. In parallel, metformin influences aging-related hallmarks by reducing oxidative stress, DNA damage, inflammation, and promoting autophagy. Collectively, these convergent mechanisms regulate cell growth and survival, highlighting metformin as a central metabolic modulator at the interface of metabolism, cancer, and aging
